NF-κB-p62-NRF2 survival signaling is associated with high ROR1 expression in chronic lymphocytic leukemia.
Source: Biofactoid, through Pathway Commons. Organism: Homo sapiens.
These relations were computed from reaction records, so a cited paper may support only one of the underlying steps.

Relations between its molecules:
LSM-3417 affects NFKB1.
NFE2L2 controls expression of NQO1 [PMID 20418481, 20600217, 20722399, 21402726, 21464371, 21843634 and 36 more].
NFKB1 controls expression of NUP62.

Genes (4): NFE2L2, NFKB1, NQO1, NUP62
Small molecules (1): LSM-3417